RHEA:31727: styrene monooxygenase

Enzyme classification: EC 1.14.14.11, styrene monooxygenase
Equation: styrene + FADH2 + O2 = (S)-styrene oxide + FAD + H2O + H(+)
Left side:
- styrene: CHEBI:27452; formula C8H8, charge 0; SMILES C=Cc1ccccc1
- FADH2 [FADH2(2−)]: CHEBI:58307; formula C27H33N9O15P2, charge -2; SMILES Cc1cc2c(cc1C)N(C[C@H](O)[C@H](O)[C@H](O)COP(=O)([O-])OP(=O)([O-])OC[C@H]1O[C@@H](n3cnc4c(N)ncnc43)[C@H](O)[C@@H]1O)c1[nH]c(=O)[nH]c(=O)c1N2
- O2 [dioxygen]: CHEBI:15379; formula O2, charge 0; SMILES O=O
Right side:
- (S)-styrene oxide: CHEBI:51014; formula C8H8O, charge 0; SMILES c1ccc([C@H]2CO2)cc1
- FAD [FAD(3−)]: CHEBI:57692; formula C27H30N9O15P2, charge -3; SMILES Cc1cc2nc3c(=O)[n-]c(=O)nc-3n(C[C@H](O)[C@H](O)[C@H](O)COP(=O)([O-])OP(=O)([O-])OC[C@H]3O[C@@H](n4cnc5c(N)ncnc54)[C@H](O)[C@@H]3O)c2cc1C
- H2O [water]: CHEBI:15377; formula H2O, charge 0; SMILES O
- H(+) [hydron]: CHEBI:15378; formula H, charge 1; SMILES [H+]
Reaction SMILES (left to right): C=CC1=CC=CC=C1.CC1=CC2=C(C=C1C)N(C[C@H](O)[C@H](O)[C@H](O)COP(=O)([O-])OP(=O)([O-])OC[C@H]1O[C@@H](N3C=NC4=C3N=CN=C4N)[C@H](O)[C@@H]1O)C1=C(N2)C(=O)NC(=O)N1.O=O>>C1=CC=C([C@H]2CO2)C=C1.CC1=CC2=C(C=C1C)N(C[C@H](O)[C@H](O)[C@H](O)COP(=O)([O-])OP(=O)([O-])OC[C@H]1O[C@@H](N3C=NC4=C3N=CN=C4N)[C@H](O)[C@@H]1O)C1=NC(=O)[N-]C(=O)C1=N2.[H]O[H].[H+]
Status: approved, chemically balanced.
Cross-references: MetaCyc RXN-12764; KEGG R05488

Enzymes curated in Swiss-Prot (2 proteins, 2 organisms):
- Pseudomonas fluorescens: styA, Styrene monooxygenase StyA (O06834; experimental; PMID:9172343)
- Pseudomonas sp: styA, Styrene monooxygenase StyA (O50214; experimental; PMID:15292130)

Literature: PMID:9172343, PMID:15292130, PMID:20675468
